EC 2.1.1.368: [histone H3]-lysine(9) N-dimethyltransferase

Class: Transferases (EC 2.-.-.-) > Transferring one-carbon groups (EC 2.1.-.-) > Methyltransferases (EC 2.1.1.-)
Reaction catalysed:
- L-lysyl(9)-[histone H3] + 2 S-adenosyl-L-methionine = N(6),N(6)-dimethyl-L-lysyl(9)-[histone H3] + 2 S-adenosyl-L-homocysteine + 2 H(+)
Rhea reactions: L-lysyl(9)-[histone H3] + 2 S-adenosyl-L-methionine = N(6),N(6)-dimethyl-L-lysyl(9)-[histone H3] + 2 S-adenosyl-L-homocysteine + 2 H(+) (RHEA:64444)
Comments:
- This entry describes several enzymes, characterized from plants, that successively methylate the L-lysine-9 residue of histone H3 (H3K9) twice, ultimately generating a dimethylated form.
- These modifications influence the binding of chromatin-associated proteins.
- In general, the methylation of H3K9 leads to transcriptional repression of the affected target genes. cf. EC 2.1.1.355, EC 2.1.1.366, and EC 2.1.1.367.

Swiss-Prot proteins (2 in 2 organisms):
- Arabidopsis thaliana (Mouse-ear cress): SUVH1 (Q9FF80)
- Nicotiana tabacum (Common tobacco): SUVH1 (Q93YF5)
